CCDC136 (Homo sapiens): relations recorded in Comparative Toxicogenomics Database
Gene-to-gene relations here were derived automatically, often by joining two papers through a shared chemical. They need not mean that one gene acts on the other.

CCDC136 has its expression controlled by INS [PMID 28628672]; NOG [PMID 27188386].
CCDC136 is affected by 2-methylcholine [PMID 21179406]; 2-palmitoylglycerol [PMID 37199045]; 3-isobutyl-1-methyl-7H-xanthine [PMID 28628672]; 4,4'-sulfonyldiphenol [PMID 28628672]; 5-aza-2'-deoxycytidine [PMID 23300844]; CGP 52608 [PMID 28238834]; N(alpha)-methyl-L-tryptophan [PMID 31054353]; N-nitrosodiethylamine [PMID 21527772]; acrylamide [PMID 32763439]; aflatoxin B1 [PMID 30157460]; all-trans-retinoic acid [PMID 21934132, 33167477]; benzo[a]pyrene [PMID 27901495, 32234424]; bis(2-ethylhexyl) phthalate [PMID 31163220]; cisplatin [PMID 23300844]; dexamethasone [PMID 28628672]; dorsomorphin [PMID 27188386]; entinostat [PMID 26272509, 27188386]; ethyl methanesulfonate [PMID 23649840]; formaldehyde [PMID 23649840]; indometacin [PMID 28628672]; mercury dibromide [PMID 26272509, 27188386]; methyl methanesulfonate [PMID 23649840]; methylmercury chloride [PMID 28001369]; p-chloromercuribenzoic acid [PMID 26272509, 27188386]; panobinostat [PMID 26272509, 27188386].
CCDC136 is affected by paracetamol [PMID 29067470]; phenylmercury acetate [PMID 26272509, 27188386]; silicon dioxide [PMID 25895662]; sunitinib [PMID 31533062]; temozolomide [PMID 31758290]; trichostatin A [PMID 24935251, 26272509, 27188386]; valproic acid [PMID 23179753, 24383497, 24935251, 26272509, 27188386, 28001369 and 1 more]; vorinostat [PMID 27188386].
CCDC136 is in a complex with RORA.